One subsystem of iMM1415, a genome-scale metabolic model of Mus musculus: 12 reactions and 2 genes.

reaction | equation | compartment | EC | gene rule | PMID
Biotinidase (biotin), nuclear | Biocyt c + H2O → Biotin + L-Lysine | nucleus | 3.5.1.12 | Btd | -
Biotinidase (biotin), extracellular | Biocyt c + H2O → Biotin + L-Lysine | extracellular space | 3.5.1.12 | Btd | -
Proteolysis of apoC-Lys-btn | Holocarboxylase (biotin covalent bound to Lys residue of apoC) + H2O → Apocarboxlase (no lys residue) + Biocyt c | cytosol | - | - | -
Apocarboxylase formation | Apocarboxlase (no lys residue) + L-Lysine → Apocarboxylase (Lys residue) + H2O + H+ | cytosol | - | - | -
Holocarboxylase synthestase (biotin protein ligase) | Apocarboxylase (Lys residue) + Biotinyl 5 AMP C20H27N7O9PS → AMP C10H12N5O7P + Holocarboxylase (biotin covalent bound to Lys residue of apoC) + H+ | cytosol | - | Hlcs | -
Biotinidase (biotin) | Biocyt c + H2O → Biotin + L-Lysine | cytosol | 3.5.1.12 | Btd | -
Biotin acetyl CoA carboxylase ligase | ATP C10H12N5O13P3 + Biotin + H+ → Biotinyl 5 AMP C20H27N7O9PS + Diphosphate | cytosol | 6.3.4.10, 6.2.1.11, 6.3.4.15, 6.3.4.11, 6.3.4.9 | Hlcs | -
Proteolysis of apoC-Lys-btn, mitochondrial | Holocarboxylase (biotin covalent bound to Lys residue of apoC) + H2O → Apocarboxlase (no lys residue) + Biocyt c | mitochondria | - | - | -
Apocarboxylase formation, mitochondrial | Apocarboxlase (no lys residue) + L-Lysine → Apocarboxylase (Lys residue) + H2O + H+ | mitochondria | - | - | -
Holocarboxylase synthestase (biotin protein ligase), mitochondrial | Apocarboxylase (Lys residue) + Biotinyl 5 AMP C20H27N7O9PS → AMP C10H12N5O7P + Holocarboxylase (biotin covalent bound to Lys residue of apoC) + H+ | mitochondria | - | Hlcs | -
Biotinidase (biotin), mitochondrial | Biocyt c + H2O → Biotin + L-Lysine | mitochondria | 3.5.1.12 | Btd | -
Biotin-[acetyl-CoA-carboxylase] ligase, mitochondrial | ATP C10H12N5O13P3 + Biotin + H+ → Biotinyl 5 AMP C20H27N7O9PS + Diphosphate | mitochondria | 6.3.4.10, 6.2.1.11, 6.3.4.15, 6.3.4.11, 6.3.4.9 | Hlcs | -

Genes: Hlcs, Btd

Subsystem: Biotin Metabolism